Reaction: hydrogencarbonate [side 1] + (4E,15E)-bilirubin IXalpha C8-beta-D-glucuronoside [side 2] + S-glutathionyl-ethacrynic-acid [side 1] = hydrogencarbonate [side 2] + (4E,15E)-bilirubin IXalpha C8-beta-D-glucuronoside [side 1] + S-glutathionyl-ethacrynic-acid [side 2]
Mass and charge balanced. Transport between compartments.

The same reaction in each source database:
- BiGG: Bicarbonate [extracellular] + Bilirubin monoglucuronide [cytosol] + S-glutathionyl-ethacrynic-acid [extracellular] = Bicarbonate [cytosol] + Bilirubin monoglucuronide [extracellular] + S-glutathionyl-ethacrynic-acid [cytosol]

Names: Resistance-Nodulation-Cell Division (RND)
EC numbers: 2.A.60.1.5
Source identifiers: BiGG r2256
MetaNetX MNXR106153
